Text mining of the figure suggests these Homo sapiens genes: RELB, CASP14, FBN1

Caption: Model of RelB influence in 22Rv1 cells in xenograft assays. In 22Rv1 cells, exogenous RelB induces the activation of alternative NF-κB pathway, resulting in undetermined target-genes and specific cell responses. The tumor growth initiation in vivo, cells are suspended in semi-solid media, mimicking anchorage free conditions that trigger autophagy in the RelB expressing cells (green lined pink colonies). At this time there is a low proportion of proliferating cells (red colonies) and the balance autophagy/proliferation weighs in favor of autophagy. Triggered autophagy then protects 22Rv1-RelB cells from stress induced by suspension conditions until they recover optimal growth conditions once they are anchored within mouse ECM. The colonies continue to grow and form the tumor mass (until 500 mm3 of tumor size) where adherence conditions predominate. At this time the balance autophagy/proliferation weighs in favor of proliferation resulting in increase of tumor growth rate.
Paper: The RelB alternative NF-kappaB subunit promotes autophagy in 22Rv1 prostate cancer cells in vitro and affects mouse xenograft tumor growth in vivo. Ingrid Labouba, et al. Cancer Cell Int. 2014;14:67-67. PMC4364035, F6
Pathway figure: Model of RelB influence in 22Rv1 cells in xenograft assays
